Pathway: xylan degradation
Organism: Aspergillus fumigatus (strain ATCC MYA-4609 / CBS 101355 / FGSC A1100 / Af293) (Neosartorya fumigata)

Class: Glycan degradation

Member: Probable acetylxylan esterase A, gene axeA, UniProt Q4WBW4, EC 3.1.1.72
  Deacetylation of xylans and xylo-oligosaccharides.
  Location: Secreted
  Function: Acetylxylan esterase involved in the hydrolysis of xylan, a major structural heterogeneous polysaccharide found in plant biomass representing the second most abundant polysaccharide in the biosphere, after cellulose. Degrades acetylated xylans by cleaving acetyl side groups from the hetero-xylan backbone (By similarity).
Member: Probable exo-1,4-beta-xylosidase bxlB, gene bxlB, UniProt Q4WFI6, EC 3.2.1.37
  Hydrolysis of (1->4)-beta-D-xylans, to remove successive D-xylose residues from the non-reducing termini.
  Location: Secreted
  Function: Xylan 1,4-beta-xylosidase involved in the hydrolysis of xylan, a major structural heterogeneous polysaccharide found in plant biomass representing the second most abundant polysaccharide in the biosphere, after cellulose.
Member: Endo-1,4-beta-xylanase xynf11a, gene xlnA, UniProt Q4WG11, EC 3.2.1.8
  Endohydrolysis of (1->4)-beta-D-xylosidic linkages in xylans.
  Location: Secreted
  Function: Endo-1,4-beta-xylanase involved in the hydrolysis of xylan, a major structural heterogeneous polysaccharide found in plant biomass representing the second most abundant polysaccharide in the biosphere, after cellulose.
Member: Probable endo-1,4-beta-xylanase B, gene xlnB, UniProt Q4WLV2, EC 3.2.1.8
  Endohydrolysis of (1->4)-beta-D-xylosidic linkages in xylans.
  Location: Secreted
  Function: Endo-1,4-beta-xylanase involved in the hydrolysis of xylan, a major structural heterogeneous polysaccharide found in plant biomass representing the second most abundant polysaccharide in the biosphere, after cellulose.
Member: Endo-1,4-beta-xylanase C, gene xlnC, UniProt Q0H904, EC 3.2.1.8
  Endohydrolysis of (1->4)-beta-D-xylosidic linkages in xylans.
  Location: Secreted
  Function: Endo-1,4-beta-xylanase involved in the hydrolysis of xylan, a major structural heterogeneous polysaccharide found in plant biomass representing the second most abundant polysaccharide in the biosphere, after cellulose.
Member: Probable exo-1,4-beta-xylosidase xlnD, gene xlnD, UniProt Q4WRB0, EC 3.2.1.37
  Hydrolysis of (1->4)-beta-D-xylans, to remove successive D-xylose residues from the non-reducing termini.
  Location: Secreted
